Relations of Homo sapiens NCOR2 in Comparative Toxicogenomics Database, through Pathway Commons
Pathway Commons computed the links between genes from records about chemicals. Many just mean that two genes share a chemical or a treatment in the cited papers.

NCOR2 changes the state of AR [PMID 17804755]; HDAC3; HNF4A [PMID 20371703]; NR1I2; VDR [PMID 20371703].
NCOR2 controls expression of CYP1A1 [PMID 12139968]; CYP24A1 [PMID 20371703]; CYP3A4 [PMID 12072427]; CYP7A1 [PMID 20371703]; GSN [PMID 20406620].
NCOR2 has its expression controlled by INS [PMID 28628672]; NOG [PMID 27188386]; TGFB1 [PMID 30165855].
NCOR2 has its state changed by ADIPOQ [PMID 19081562, 19698761]; AKR1C3 [PMID 16648561, 19010312, 19698761, 20036328]; AQP7 [PMID 11972053, 32406909]; AQP9 [PMID 11972053, 19341753, 32406909]; AS3MT [PMID 28537708, 32406909]; BMP15 [PMID 19698761, 22366471]; BMP2 [PMID 19698761, 23313114]; BRCA1 [PMID 18997820]; CD247 [PMID 19106115, 20371703, 21917910, 22466564, 24792400]; CD28 [PMID 19106115, 20371703, 21917910, 22466564, 24792400]; CD3D [PMID 19106115, 20371703, 21917910, 22466564, 24792400]; CD3E [PMID 19106115, 20371703, 21917910, 22466564, 24792400]; CD3G [PMID 19106115, 20371703, 21917910, 22466564, 24792400]; CGA [PMID 19501113, 19698761, 20378682, 22451503]; CGB3 [PMID 8263139, 16648561, 18191855, 19368227, 19698761, 20130263 and 3 more]; CGB5 [PMID 8263139, 16648561, 18191855, 19368227, 19698761, 20130263 and 3 more]; CGB8 [PMID 8263139, 16648561, 18191855, 19368227, 19698761, 20130263 and 3 more]; COMT [PMID 15288375, 19698761]; CTSL [PMID 23968587, 32406909]; CYP19A1 [PMID 9435150, 16024248, 16030167, 16054388, 16569475, 19698761 and 4 more]; CYP1A1 [PMID 19698761, 31374317]; CYP27B1 [PMID 16494812, 19106115, 20371703, 21542014, 21917910, 22466564 and 1 more]; CYP2C19 [PMID 9714305, 19698761]; DIO1 [PMID 16131326, 16935842, 17105838, 21565810, 22227104, 23397585]; DIO2 [PMID 22227104, 23397585, 26004626].
NCOR2 has its state changed by DIO3 [PMID 22227104, 23397585]; ESR1 [PMID 16061840, 19698761]; ESRRA [PMID 19698761, 20351196]; FGF23 [PMID 15264182, 15917335, 16020653, 19106115, 20371703, 21917910 and 1 more]; FGF8 [PMID 19698761]; FGF9 [PMID 19698761, 22798350]; FSHB [PMID 8263139, 16648561, 17028438, 18535249, 19081562, 19501113 and 13 more]; GC [PMID 6894152, 19106115, 20371703, 21917910, 22466564]; GDF9 [PMID 19698761, 22366471]; GH1 [PMID 17311540, 17324600, 22227104]; GSTO1 [PMID 16930657, 32406909]; HSD17B1 [PMID 16054388, 18855374, 19698761]; HSD17B12 [PMID 16166196, 17280614, 17641292, 19698761]; HSD17B2 [PMID 16054388, 19698761]; HSD17B4 [PMID 16054388, 19698761]; HSD17B7 [PMID 16054388, 19698761]; IGF1 [PMID 17656051, 19081562, 19698761, 21239528, 21315524, 22798350 and 2 more]; IGF2 [PMID 19698761, 24055520]; ITGB3 [PMID 22227104]; KL [PMID 17710231, 21917910]; LHB [PMID 8263139, 16648561, 19394185, 19698761, 23433069]; NAMPT [PMID 19698761, 23315983]; PNP [PMID 12928150, 19248796, 32406909]; PRL [PMID 2943108, 12650681, 16648561, 19698761]; PTH [PMID 15891005, 19106115, 20371703, 21917910, 22466564].
NCOR2 has its state changed by SLCO1B1 [PMID 16479312, 16534140, 21917910, 22022402, 22466564, 32406909]; SLCO1B3 [PMID 16534140, 21917910, 22466564]; SRC [PMID 22227104]; SULT1E1 [PMID 19698761]; SULT2A1 [PMID 21917910, 22466564]; TGFB1 [PMID 18635743, 19698761]; TNF [PMID 16030167, 19698761].
NCOR2 is affected by 17beta-estradiol [PMID 19432593, 19698761, 20406620, 23019147, 30165855, 31614463 and 1 more]; 17beta-hydroxy-17-methylestra-4,9,11-trien-3-one [PMID 28751236]; 17beta-hydroxy-5alpha-androstan-3-one [PMID 16648561]; 2,3,7,8-tetrachlorodibenzodioxine [PMID 21807756]; 2,8-bis-Trifluoromethyl-4-quinoline carboxylic acid [PMID 25313206]; 2-(2-amino-3-methoxyphenyl)chromen-4-one [PMID 22227104]; 3,3',5,5'-tetraiodothyroacetic acid [PMID 22227104]; 3,3',5-triiodo-L-thyronine [PMID 22227104]; 3-isobutyl-1-methyl-7H-xanthine [PMID 28628672]; 4,4'-sulfonyldiphenol [PMID 28628672, 29389661]; Aflatoxin B2 alpha [PMID 30157460]; Arsenic [PMID 25304211]; Benzo[ghi]perylene [PMID 35182551]; CGP 52608 [PMID 28238834]; Dicyclohexyl phthalate [PMID 34851150]; FR900359 [PMID 37730182]; N(alpha)-methyl-L-tryptophan [PMID 31054353]; N-benzyloxycarbonyl-L-leucyl-L-leucyl-L-leucinal [PMID 15857753]; Nor-9-carboxy-delta9-THC [PMID 30521419]; PP2 [PMID 22227104]; Resveratrol; Thyroxine [PMID 22227104]; U0126 [PMID 20371703, 20406620]; Vitamin D metabolite [PMID 21917910]; acrolein [PMID 32699268].
NCOR2 is affected by aflatoxin B1 [PMID 28458013, 30157460]; alpha-pinene [PMID 32699268]; arsenite(3-) [PMID 31646340, 32406909]; benzo[a]pyrene [PMID 27901495, 30157460]; benzo[e]pyrene [PMID 30157460]; bicalutamide [PMID 11981028]; bisphenol A [PMID 22214767, 22227104, 28751236, 29389661, 31601247]; bisphenol F [PMID 28628672]; butanal [PMID 26079696]; butyric acid [PMID 23524101]; cadmium atom [PMID 31646340, 35301059]; caffeine [PMID 35688186]; calcitriol [PMID 19106115, 20371703, 21917910, 22466564]; camptothecin [PMID 29356861]; cisplatin [PMID 27392435]; coumarin [PMID 35688186]; crotonaldehyde [PMID 20471460]; dexamethasone [PMID 28628672]; dicrotophos [PMID 28302478]; dorsomorphin [PMID 27188386]; fulvestrant [PMID 24771768, 31601247, 31646340]; indometacin [PMID 28628672]; ivermectin [PMID 32959892]; ketoconazole [PMID 12072427, 29356861]; leflunomide [PMID 28988120].
NCOR2 is affected by lithocholic acid [PMID 21917910, 22466564]; menadione [PMID 20044591]; methapyrilene [PMID 30157460]; methylmercury chloride [PMID 23179753, 26272509, 27188386]; ozone [PMID 32699268]; paracetamol [PMID 21420995, 22230336, 33387578]; parthenolide [PMID 21928377]; perfluorohexanesulfonic acid [PMID 25812627, 37995155]; perfluorononanoic acid [PMID 25812627]; perfluorooctane-1-sulfonic acid [PMID 25812627, 37528559]; perfluorooctanoic acid [PMID 25812627]; raloxifene hydrochloride [PMID 17872375, 19432593]; rifampicin [PMID 12072427, 22214767, 25313206, 26883953, 28289823, 29356861]; rotenone [PMID 29955902]; sodium arsenite [PMID 24570342]; sulforaphane [PMID 29356861]; sunitinib [PMID 31533062]; tamibarotene [PMID 17229644]; tamoxifen [PMID 18997820, 19432593, 20406620, 23665804]; tert-butyl hydroperoxide [PMID 15336504]; testosterone [PMID 33359661]; trichostatin A [PMID 26883953]; volatile organic compound [PMID 32699268]; vorinostat [PMID 21548582].
NCOR2 is in a complex with AR; CCND1; CYP24A1; CYP7A1; ESR1; G3BP1; HDAC3 [PMID 10809664, 10944117, 11013263, 12628926, 26663086]; IGF1; IL6; KLK3; NR1I2; NR1I3; PGR; PTGS2; RORA; TFF1; THRB; VDR.